Curated chemical-gene interactions, Comparative Toxicogenomics Database
Organism: Homo sapiens

Interactions in context:
- CYP2B6 protein results in increased oxidation of the compound (PMID 19593786)
- CYP2C19 protein results in increased oxidation of the compound (PMID 19593786)
- CYP2C9 protein results in increased oxidation of the compound (PMID 19593786)
- CYP2D6 protein results in increased oxidation of the compound (PMID 19593786)
- Paroxetine inhibits the reaction [CYP2D6 protein results in increased oxidation of the compound] (PMID 19593786)
- CYP3A4 protein results in increased oxidation of the compound (PMID 19593786)
- Ketoconazole inhibits the reaction [CYP3A4 protein results in increased oxidation of the compound] (PMID 19593786)
- the compound inhibits the reaction [N-Formylmethionine Leucyl-Phenylalanine results in increased expression of ITGAM protein] (PMID 18500357)
- the compound inhibits the reaction [Tetradecanoylphorbol Acetate results in increased expression of ITGAM protein] (PMID 18500357)

Effects on cell and tissue processes:
- the compound results in increased cell death, in Cell Line, Tumor (PMID 6748373, 6887645)
- the compound results in decreased cholesterol biosynthetic process, in Cell Line, Tumor (PMID 6748373)
- the compound affects cholesterol homeostasis, in Cell Line, Tumor (PMID 6748373)
- the compound results in decreased fatty acid biosynthetic process, in Cell Line, Tumor (PMID 6748373)
- the compound affects fatty acid homeostasis, in Cell Line, Tumor (PMID 6748373)
- the compound results in decreased triglyceride biosynthetic process, in Cell Line, Tumor (PMID 6748373)
- the compound affects triglyceride homeostasis, in Cell Line, Tumor (PMID 6748373)

Compound: dimemorfan (MeSH C012621)
